Mannosyl-oligosaccharide 1,2-alpha-mannosidase IC (gene MAN1C1, UniProt Q9NR34, HMDBP05478, locus 1p35); also called Alpha-1,2-mannosidase IC, HMIC, Mannosidase alpha class 1C member 1, Processing alpha-1,2-mannosidase IC

Organism: Homo sapiens
EC: 3.2.1.113
Location: Golgi apparatus membrane; Single-pass type II membrane protein
General function: Involved in mannosyl-oligosaccharide 1,2-alpha-mannosidase activity
Specific function: Involved in the maturation of Asn-linked oligosaccharides. Trim alpha-1,2-linked mannose residues from Man(9)GlcNAc(2) to produce first Man(8)GlcNAc(2) then Man(6)GlcNAc and a small amount of Man(5)GlcNAc.
Domains: Glyco_hydro_47 (PF01532)

Reactions
reaction R05982 (experimental data)
reaction R06722 (experimental data)

Associated metabolites
Calcium; D-Mannose; Water

Pathways
N-Glycan biosynthesis (map00510); protein glycosylation; Protein processing in endoplasmic reticulum (map04141)

Gene Ontology
Biological process: post-translational protein modification; protein N-linked glycosylation via asparagine
Cellular component: integral to Golgi membrane
Component: cell part; membrane
Function: ion binding; cation binding; metal ion binding; binding; catalytic activity; hydrolase activity; calcium ion binding; hydrolase activity, acting on glycosyl bonds; hydrolase activity, hydrolyzing o-glycosyl compounds; mannosyl-oligosaccharide 1,2-alpha-mannosidase activity; mannosyl-oligosaccharide mannosidase activity; mannosidase activity
Molecular function: calcium ion binding; mannosyl-oligosaccharide 1,2-alpha-mannosidase activity

References
PMID 15489334, PMID 16710414, PMID 16964243, PMID 10915796